Pathway figure: Chemokines and chemokine receptors in mucosal homeostasis at the intestinal epithelial barrier in inflammatory bowel disease.
Paper: Chemokines and chemokine receptors in mucosal homeostasis at the intestinal epithelial barrier in inflammatory bowel disease. Noah P. Zimmerman, et al. Inflamm Bowel Dis. ;14(7):1000-1011. PMC4114077, F1
Candidate Homo sapiens genes, from OCR of the figure and alias matching: PPBP, PF4, CXCL5, CXCL12, CXCL9, CXCL1, CXCL2, CXCL6, CXCL14, CXCL10, CXCR4, CXCL13, CXCL11, CXCL3, CXCL8

Caption: A. Chemokines likely regulate immune cell trafficking in the inflammatory bowel diseases. Increased expression and production of chemokines by epithelial cells in the damaged or intact mucosal barrier direct the elevated trafficking of leukocytes and lymphocytes of the innate and adaptive immune response to the gastrointestinal mucosa. B. Potential roles for chemokines in repair of the epithelial barrier. The homeostatic chemokine CXCL12 is constitutively expressed in the cells of the human intestinal epithelium. In culture model systems CXCL12 activates the canonical restitutive epithelial migration signaling pathway and aids in increased closure of wounded epithelial monolayers. C. Chemokines differentially participate in the progression from dysplastic epithelium to frank tumor and metastasis. Epigenetic silencing of CXCL12 in the colonic carcinoma cells confers metastasis-proficient phenotype to those cells, allowing them to respond to endocrine chemokine gradients (green circles).
